Pathway differential analysis
Inferring metabolic pathway activity levels from RNA-Seq data. Yvette Temate-Tiagueu, et al. BMC Genomics. 2016;17(Suppl 5):542. PMC5009525, F5

Pathway differential analysis. In sample 1, the mapped enzymes (filled rectangles) form a sub-graph with density = 1.475, the number of 0 in/out degree = 0.11 and p-value = 0.5. In Sample 2, the mapped enzymes (filled rectangles) form a sub-graph with density = 1.375, the number of 0 in/out degree = 0.22 and p-value =.74. Based on these p-value, we say that this pathways is differentially significant
